MNXR161760: Phospholipid: diacylglycerol acyltransferase (14:0/14:0/16:1(9Z))

Reaction: 1-18:1(9Z)-2-lysophosphatidylcholine (MNXM1091652) + Triacylglycerol (14:0/14:0/16:1(9Z)) (MNXM1094158) = Phosphatidylcholine(18:1(9Z)/16:1(9Z)) (MNXM1093764) + 1,2 ditetradecanoylglycerol (MNXM2902)
Not balanced or not checked.
Compounds:
- 1-18:1(9Z)-2-lysophosphatidylcholine (MNXM1091652; biggM:1agpc181)
- Triacylglycerol (14:0/14:0/16:1(9Z)) (MNXM1094158; biggM:tag1401401619Z)
- Phosphatidylcholine(18:1(9Z)/16:1(9Z)) (MNXM1093764; biggM:pc1819Z1619Z)
- 1,2 ditetradecanoylglycerol (MNXM2902; chebi:83320), C31H60O5, charge 0, SMILES CCCCCCCCCCCCCC(=O)OCC(CO)OC(=O)CCCCCCCCCCCCC

The same reaction in each source database:
- BiGG PLDAGAT_MYRS_MYRS_HDE_PC_5_c (Phospholipid: diacylglycerol acyltransferase (14:0/14:0/16:1(9Z))): 1-18:1(9Z)-2-lysophosphatidylcholine + Triacylglycerol (14:0/14:0/16:1(9Z)) = 1,2-Diacyl-sn-glycerol (ditetradecanoyl, n-C14:0) + Phosphatidylcholine(18:1(9Z)/16:1(9Z))
